RPN1: innate immunity interactions
Curated in InnateDB. Organism: Homo sapiens.

- ADRB2 interacts with RPN1 (physical association). coimmunoprecipitation, epithelial cell, embryonic kidney cell line, PMID 23798571; affinity chromatography technology, PMID 23798571
- RNF2 interacts with RPN1 (physical association). anti bait coimmunoprecipitation, epithelial cell, prostate gland, PMID 24457600; affinity chromatography technology, PMID 24457600
- RPN1 interacts with ELAVL1 (physical association; RPN1 rna). anti bait coimmunoprecipitation, epithelial cell, cervical cancer cell line, PMID 19322201